Reaction: H(+) (MNXM1) [side 1] + ADP (MNXM40333) [side 1] + (7Z,10Z,13Z,16Z,19Z)-docosapentaenoate (MNXM726718) [side 2] + phosphate (MNXM9) [side 1] = ATP (MNXM3) [side 1] + (7Z,10Z,13Z,16Z,19Z)-docosapentaenoate (MNXM726718) [side 1] + H2O (WATER) [side 1]
Mass and charge balanced. Transport between compartments.
Compounds:
- H(+) (MNXM1; mnx:PROTON), H, charge 1, SMILES [H+]
- ADP (MNXM40333; chebi:456216), C10H12N5O10P2, charge -3, SMILES NC1=NC=NC2=C1N=CN2[C@@H]1O[C@H](COP(=O)([O-])OP(=O)([O-])[O-])[C@@H](O)[C@H]1O
- (7Z,10Z,13Z,16Z,19Z)-docosapentaenoate (MNXM726718; chebi:77224), C22H33O2, charge -1, SMILES CC/C=C\C/C=C\C/C=C\C/C=C\C/C=C\CCCCCC(=O)[O-]
- phosphate (MNXM9; chebi:43474), HO4P, charge -2, SMILES [H]OP(=O)([O-])[O-]
- ATP (MNXM3; chebi:30616), C10H12N5O13P3, charge -4, SMILES NC1=NC=NC2=C1N=CN2[C@@H]1O[C@H](COP(=O)([O-])OP(=O)([O-])OP(=O)([O-])[O-])[C@@H](O)[C@H]1O
- H2O (WATER; mnx:WATER), H2O, charge 0, SMILES [H]O[H]

The same reaction in each source database:
- BiGG: ADP C10H12N5O10P2 [cytosol] + H+ [cytosol] + Phosphate [cytosol] + Clupanodonic acid [extracellular] = ATP C10H12N5O13P3 [cytosol] + H2O H2O [cytosol] + Clupanodonic acid [cytosol]

Names: HMR 0367

Source identifiers: BiGG HMR_0367
MetaNetX MNXR158326
